BOS complex, NOMO2 variant
Organism: Homo sapiens
Complex Portal accession: CPX-8022
Also called: Back of Sec61 complex; Nicalin-TMEM147-NOMO complex

Mediates insertion of transmembrane regions of multi-spanning membrane proteins into the endoplasmic reticulum (ER) membrane. Acts as part of an ER translocon that functions co-translationally with the SEC61 channel-forming translocon complex during biogenesis of multi-pass membrane proteins, along with the PAT intramembrane chaperone complex (CPX-7020) and the GEL multi-spanning membrane protein insertion complex (CPX-5606). The multipass translocon co-assembles on ribosomes containing the SEC61 and TRAP complexes, when two transmembrane domains of a multi-pass protein have been membrane inserted and the third is inside the ribosome exit tunnel which displaces the OST oligosaccharyl transferase complex (CPX-5621/CPX-5622)

Gene Ontology: multi-pass translocon complex (GO:0160064); endoplasmic reticulum membrane (GO:0005789); multi-pass transmembrane protein insertion into ER membrane (GO:0160063)

Components:
- NOMO2 (BOS complex subunit NOMO2, UniProt Q5JPE7)
- NCLN (BOS complex subunit NCLN, UniProt Q969V3)
- TMEM147 (BOS complex subunit TMEM147, UniProt Q9BVK8)

hu.MAP: huMAP3_12941.1
Evidence: biological system reconstruction evidence based on inference from background scientific knowledge used in manual assertion (ECO:0005547)
References: PMID 32820719, PMID 36261522